Pathway figure: Lipid catabolism
Paper: Lipid and Carbohydrate Metabolism in Caenorhabditis elegans. Jennifer L. Watts, et al. Genetics. 2017 Oct;207(2):413-446. PMC5629314, F4
Possible Caenorhabditis elegans genes, matched automatically to the figure's text: acy-1, maoc-1, dhs-28, daf-22

Caption: Lipid catabolism. (A) Location of phospholipase activity on a hypothetical phospholipid. (B) Location of TAG lipase cleavage on triacylglycerol. (C) Pathway of β-oxidation in peroxisomes and mitochondria. FA-coA, fatty acyl coenzymeA; CPT, carnitine palmitoyl transferase; ACOX, acyl coenzyme A oxidase; ECH, enoyl CoA hydratase; 3-HACD, 3-hydroxyacyl CoA dehydrogenase; FA-2C, a fatty acyl group two carbons shorter than when it started the cycle.
